L-threonine degradation via oxydo-reductase pathway in Shewanella baltica (strain OS185)

Class: Amino-acid degradation

Sub-pathway: glycine from L-threonine
Step 1 of 2: L-threonine 3-dehydrogenase, gene tdh (Shew185_4341), UniProt A6WUG6, EC 1.1.1.103
  L-threonine + NAD(+) = (2S)-2-amino-3-oxobutanoate + NADH + H(+) [RHEA:13161]
  Cofactors: Zn(2+)
  Location: Cytoplasm
  Function: Catalyzes the NAD(+)-dependent oxidation of L-threonine to 2-amino-3-ketobutyrate.
  Evidence for the pathway: by sequence model
